# TYR
Type: protein
Organism: Homo sapiens
Identifier: P14679
Protein name: Tyrosinase

Curated causal relations that act on it:
1. PRKCB (Protein kinase C beta type) up-regulates TYR by phosphorylation at Ser523 (MEKEDYHsLYQSHL), Ser527 (DYHSLYQsHL).
  Evidence (PMID 10347209; Homo sapiens): We conclude that pkc-beta activates tyrosinase directly by phosphorylating serine residues at positions 505 and 509 in the cytoplasmic domain of this melanosome-associated protein. our results strongly suggest that direct phosphorylation of tyrosinase by pkc-_ leads to its activation.
2. MITF (Microphthalmia-associated transcription factor) increases the expression of TYR by transcriptional regulation (indirect).
  Evidence (PMID 10080955; Homo sapiens, melanocyte): Microphthalmia transcription factor MITF, a melanocyte-specific basic helix-loop-helix protein, has been shown to transactivate tyrosinase and TRP-1 genes in vitro by binding to a shared regulatory sequence known as M box. both activation of positive factors such as MITF and inactivation of negative regulatory factors may be required for TRP-1 gene expression during melanocytic differentiation.